pbx4 (ZFIN:ZDB-GENE-000201-18)
Organism: Danio rerio
Type: Gene Ontology causal activity model

Annotated activities:
- pbx4 acts causally upstream of or within heart morphogenesis [genetic interaction: PMID 30355621]
- pbx4 acts causally upstream of or within bulbus arteriosus development [mutant phenotype: PMID 26770887]
- pbx4 acts causally upstream of or within neural crest cell migration [mutant phenotype: PMID 15882579]
- pbx4 acts causally upstream of or within heart development [mutant phenotype: PMID 26770887]
- pbx4 acts causally upstream of or within embryonic cranial skeleton morphogenesis [mutant phenotype: PMID 11684652]
- pbx4 acts causally upstream of or within skeletal muscle fiber development [genetic interaction: PMID 17699609]
- pbx4 acts causally upstream of or within brain development [mutant phenotype: PMID 12431378]
- pbx4 acts causally upstream of or within cardiac muscle cell differentiation [genetic interaction: PMID 19607825]
- pbx4 acts causally upstream of or within proepicardium development [mutant phenotype: PMID 26770887]
- pbx4 acts causally upstream of or within midbrain development [genetic interaction: PMID 17634100]
- pbx4 acts causally upstream of or within pancreas development [mutant phenotype: PMID 17289013]
- pbx4 acts causally upstream of or within embryonic retina morphogenesis in camera-type eye [genetic interaction: PMID 17634100]
- pbx4 acts causally upstream of or within neuron development [mutant phenotype: PMID 11684652]
- pbx4 has protein binding; input meis1b [physical interaction: PMID 11684652]
Other statements:
- pbx4 (located in nucleus) [direct assay: PMID 10983974]
- pbx4 (part of transcription regulator complex) [curator inference: PMID 12645925]